Caption: The network of key DAMs in GN2 (A) and GN18 (B) seeds induced under salt stress in metabolism. The upregulated and downregulated metabolites are indicated in red and green colors, respectively. The metabolic pathway is circled with a blue dotted border, and the name of the metabolic pathway is written in yellow font. The dotted arrows indicate multiple steps between the two metabolites.
Paper: Combined Proteomic and Metabolomic Analysis of the Molecular Mechanism Underlying the Response to Salt Stress during Seed Germination in Barley. Yiyou Chen, et al. Int J Mol Sci. 2022 Sep;23(18):10515. PMC9499682, F9
Pathway figure: Combined Proteomic and Metabolomic Analysis of the Molecular Mechanism Underlying the Response to Salt Stress during Seed Germination in Barley
